Organism: Homo sapiens
EC: 6.3.4.5
Copies in the complex: 4

## Reactions catalysed
Adenosine triphosphate + Citrulline + L-Aspartic acid => Adenosine monophosphate + Pyrophosphate + Argininosuccinic acid

Enzyme or complex: Argininosuccinate synthase (ASS1, UniProt P00966)